LY6H (Homo sapiens): relations recorded in Comparative Toxicogenomics Database

LY6H is affected by Resveratrol [PMID 23557933]; acrylamide [PMID 32763439]; aflatoxin B1 [PMID 30157460]; benzo[a]pyrene [PMID 27901495]; cytarabine [PMID 21198554]; lead(0) [PMID 28903495]; triclosan [PMID 30510588]; valproic acid [PMID 23179753, 27188386, 29154799].